References for The d-Amino Acid Peptidase (dAAP) Family (TC 8.A.212)
============================================================

Velilla, J.A., G.E. Kenney, and R. Gaudet. (2023). Structure and function of prodrug-activating peptidases. Biochimie 205: 124-135.